Curated chemical-gene interactions, Comparative Toxicogenomics Database (part 77 of 110)
Organism: Homo sapiens

- [NOG protein co-treated with p-Chloromercuribenzoic Acid co-treated with the compound co-treated with 4-(5-benzo(1,3)dioxol-5-yl-4-pyridin-2-yl-1H-imidazol-2-yl)benzamide] results in decreased expression of PARP16 mRNA (PMID 27188386)
- [NOG protein co-treated with p-Chloromercuribenzoic Acid co-treated with the compound co-treated with 4-(5-benzo(1,3)dioxol-5-yl-4-pyridin-2-yl-1H-imidazol-2-yl)benzamide] results in decreased expression of PAXIP1-DT mRNA (PMID 27188386)
- [NOG protein co-treated with p-Chloromercuribenzoic Acid co-treated with the compound co-treated with 4-(5-benzo(1,3)dioxol-5-yl-4-pyridin-2-yl-1H-imidazol-2-yl)benzamide] results in decreased expression of PBX2 mRNA (PMID 27188386)
- [NOG protein co-treated with p-Chloromercuribenzoic Acid co-treated with the compound co-treated with 4-(5-benzo(1,3)dioxol-5-yl-4-pyridin-2-yl-1H-imidazol-2-yl)benzamide] results in decreased expression of PCBP4 mRNA (PMID 27188386)
- [NOG protein co-treated with p-Chloromercuribenzoic Acid co-treated with the compound co-treated with 4-(5-benzo(1,3)dioxol-5-yl-4-pyridin-2-yl-1H-imidazol-2-yl)benzamide] results in decreased expression of PCDH18 mRNA (PMID 27188386)
- [NOG protein co-treated with p-Chloromercuribenzoic Acid co-treated with the compound co-treated with 4-(5-benzo(1,3)dioxol-5-yl-4-pyridin-2-yl-1H-imidazol-2-yl)benzamide] results in decreased expression of PCDH8 mRNA (PMID 27188386)
- [NOG protein co-treated with p-Chloromercuribenzoic Acid co-treated with the compound co-treated with 4-(5-benzo(1,3)dioxol-5-yl-4-pyridin-2-yl-1H-imidazol-2-yl)benzamide] results in decreased expression of PCSK1 mRNA (PMID 27188386)
- [NOG protein co-treated with p-Chloromercuribenzoic Acid co-treated with the compound co-treated with 4-(5-benzo(1,3)dioxol-5-yl-4-pyridin-2-yl-1H-imidazol-2-yl)benzamide] results in decreased expression of PCSK9 mRNA (PMID 27188386)
- [NOG protein co-treated with p-Chloromercuribenzoic Acid co-treated with the compound co-treated with 4-(5-benzo(1,3)dioxol-5-yl-4-pyridin-2-yl-1H-imidazol-2-yl)benzamide] results in decreased expression of PDCD4-AS1 mRNA (PMID 27188386)
- [NOG protein co-treated with p-Chloromercuribenzoic Acid co-treated with the compound co-treated with 4-(5-benzo(1,3)dioxol-5-yl-4-pyridin-2-yl-1H-imidazol-2-yl)benzamide] results in decreased expression of PDE10A mRNA (PMID 27188386)
- [NOG protein co-treated with p-Chloromercuribenzoic Acid co-treated with the compound co-treated with 4-(5-benzo(1,3)dioxol-5-yl-4-pyridin-2-yl-1H-imidazol-2-yl)benzamide] results in decreased expression of PDK1 mRNA (PMID 27188386)
- [NOG protein co-treated with p-Chloromercuribenzoic Acid co-treated with the compound co-treated with 4-(5-benzo(1,3)dioxol-5-yl-4-pyridin-2-yl-1H-imidazol-2-yl)benzamide] results in decreased expression of PDZD2 mRNA (PMID 27188386)
- [NOG protein co-treated with p-Chloromercuribenzoic Acid co-treated with the compound co-treated with 4-(5-benzo(1,3)dioxol-5-yl-4-pyridin-2-yl-1H-imidazol-2-yl)benzamide] results in decreased expression of PFKFB2 mRNA (PMID 27188386)
- [NOG protein co-treated with p-Chloromercuribenzoic Acid co-treated with the compound co-treated with 4-(5-benzo(1,3)dioxol-5-yl-4-pyridin-2-yl-1H-imidazol-2-yl)benzamide] results in decreased expression of PHF20L1 mRNA (PMID 27188386)
- [NOG protein co-treated with p-Chloromercuribenzoic Acid co-treated with the compound co-treated with 4-(5-benzo(1,3)dioxol-5-yl-4-pyridin-2-yl-1H-imidazol-2-yl)benzamide] results in decreased expression of PKNOX2 mRNA (PMID 27188386)
- [NOG protein co-treated with p-Chloromercuribenzoic Acid co-treated with the compound co-treated with 4-(5-benzo(1,3)dioxol-5-yl-4-pyridin-2-yl-1H-imidazol-2-yl)benzamide] results in decreased expression of PLD5 mRNA (PMID 27188386)
- [NOG protein co-treated with p-Chloromercuribenzoic Acid co-treated with the compound co-treated with 4-(5-benzo(1,3)dioxol-5-yl-4-pyridin-2-yl-1H-imidazol-2-yl)benzamide] results in decreased expression of PLEKHA3 mRNA (PMID 27188386)
- [NOG protein co-treated with p-Chloromercuribenzoic Acid co-treated with the compound co-treated with 4-(5-benzo(1,3)dioxol-5-yl-4-pyridin-2-yl-1H-imidazol-2-yl)benzamide] results in decreased expression of PLEKHH1 mRNA (PMID 27188386)
- [NOG protein co-treated with p-Chloromercuribenzoic Acid co-treated with the compound co-treated with 4-(5-benzo(1,3)dioxol-5-yl-4-pyridin-2-yl-1H-imidazol-2-yl)benzamide] results in decreased expression of PLXNC1 mRNA (PMID 27188386)
- [NOG protein co-treated with p-Chloromercuribenzoic Acid co-treated with the compound co-treated with 4-(5-benzo(1,3)dioxol-5-yl-4-pyridin-2-yl-1H-imidazol-2-yl)benzamide] results in decreased expression of POU3F1 mRNA (PMID 27188386)
- [NOG protein co-treated with p-Chloromercuribenzoic Acid co-treated with the compound co-treated with 4-(5-benzo(1,3)dioxol-5-yl-4-pyridin-2-yl-1H-imidazol-2-yl)benzamide] results in decreased expression of POU3F2 mRNA (PMID 27188386)
- [NOG protein co-treated with p-Chloromercuribenzoic Acid co-treated with the compound co-treated with 4-(5-benzo(1,3)dioxol-5-yl-4-pyridin-2-yl-1H-imidazol-2-yl)benzamide] results in decreased expression of POU4F1 mRNA (PMID 27188386)
- [NOG protein co-treated with p-Chloromercuribenzoic Acid co-treated with the compound co-treated with 4-(5-benzo(1,3)dioxol-5-yl-4-pyridin-2-yl-1H-imidazol-2-yl)benzamide] results in decreased expression of PPIL2 mRNA (PMID 27188386)
- [NOG protein co-treated with p-Chloromercuribenzoic Acid co-treated with the compound co-treated with 4-(5-benzo(1,3)dioxol-5-yl-4-pyridin-2-yl-1H-imidazol-2-yl)benzamide] results in decreased expression of PPP1R16A mRNA (PMID 27188386)
- [NOG protein co-treated with p-Chloromercuribenzoic Acid co-treated with the compound co-treated with 4-(5-benzo(1,3)dioxol-5-yl-4-pyridin-2-yl-1H-imidazol-2-yl)benzamide] results in decreased expression of PPP1R1C mRNA (PMID 27188386)
- [NOG protein co-treated with p-Chloromercuribenzoic Acid co-treated with the compound co-treated with 4-(5-benzo(1,3)dioxol-5-yl-4-pyridin-2-yl-1H-imidazol-2-yl)benzamide] results in decreased expression of PPP2R2B mRNA (PMID 27188386)
- [NOG protein co-treated with p-Chloromercuribenzoic Acid co-treated with the compound co-treated with 4-(5-benzo(1,3)dioxol-5-yl-4-pyridin-2-yl-1H-imidazol-2-yl)benzamide] results in decreased expression of PRIMA1 mRNA (PMID 27188386)
- [NOG protein co-treated with p-Chloromercuribenzoic Acid co-treated with the compound co-treated with 4-(5-benzo(1,3)dioxol-5-yl-4-pyridin-2-yl-1H-imidazol-2-yl)benzamide] results in decreased expression of PRKCB mRNA (PMID 27188386)
- [NOG protein co-treated with p-Chloromercuribenzoic Acid co-treated with the compound co-treated with 4-(5-benzo(1,3)dioxol-5-yl-4-pyridin-2-yl-1H-imidazol-2-yl)benzamide] results in decreased expression of PRSS23 mRNA (PMID 27188386)
- [NOG protein co-treated with p-Chloromercuribenzoic Acid co-treated with the compound co-treated with 4-(5-benzo(1,3)dioxol-5-yl-4-pyridin-2-yl-1H-imidazol-2-yl)benzamide] results in decreased expression of PSMB8 mRNA (PMID 27188386)
- [NOG protein co-treated with p-Chloromercuribenzoic Acid co-treated with the compound co-treated with 4-(5-benzo(1,3)dioxol-5-yl-4-pyridin-2-yl-1H-imidazol-2-yl)benzamide] results in decreased expression of PTGS1 mRNA (PMID 27188386)
- [NOG protein co-treated with p-Chloromercuribenzoic Acid co-treated with the compound co-treated with 4-(5-benzo(1,3)dioxol-5-yl-4-pyridin-2-yl-1H-imidazol-2-yl)benzamide] results in decreased expression of PTN mRNA (PMID 27188386)
- [NOG protein co-treated with p-Chloromercuribenzoic Acid co-treated with the compound co-treated with 4-(5-benzo(1,3)dioxol-5-yl-4-pyridin-2-yl-1H-imidazol-2-yl)benzamide] results in decreased expression of PTRH1 mRNA (PMID 27188386)
- [NOG protein co-treated with p-Chloromercuribenzoic Acid co-treated with the compound co-treated with 4-(5-benzo(1,3)dioxol-5-yl-4-pyridin-2-yl-1H-imidazol-2-yl)benzamide] results in decreased expression of PTX3 mRNA (PMID 27188386)
- [NOG protein co-treated with p-Chloromercuribenzoic Acid co-treated with the compound co-treated with 4-(5-benzo(1,3)dioxol-5-yl-4-pyridin-2-yl-1H-imidazol-2-yl)benzamide] results in decreased expression of PXK mRNA (PMID 27188386)
- [NOG protein co-treated with p-Chloromercuribenzoic Acid co-treated with the compound co-treated with 4-(5-benzo(1,3)dioxol-5-yl-4-pyridin-2-yl-1H-imidazol-2-yl)benzamide] results in decreased expression of PYGO1 mRNA (PMID 27188386)
- [NOG protein co-treated with p-Chloromercuribenzoic Acid co-treated with the compound co-treated with 4-(5-benzo(1,3)dioxol-5-yl-4-pyridin-2-yl-1H-imidazol-2-yl)benzamide] results in decreased expression of PYM1 mRNA (PMID 27188386)
- [NOG protein co-treated with p-Chloromercuribenzoic Acid co-treated with the compound co-treated with 4-(5-benzo(1,3)dioxol-5-yl-4-pyridin-2-yl-1H-imidazol-2-yl)benzamide] results in decreased expression of RAB33A mRNA (PMID 27188386)
- [NOG protein co-treated with p-Chloromercuribenzoic Acid co-treated with the compound co-treated with 4-(5-benzo(1,3)dioxol-5-yl-4-pyridin-2-yl-1H-imidazol-2-yl)benzamide] results in decreased expression of RAB3C mRNA (PMID 27188386)
- [NOG protein co-treated with p-Chloromercuribenzoic Acid co-treated with the compound co-treated with 4-(5-benzo(1,3)dioxol-5-yl-4-pyridin-2-yl-1H-imidazol-2-yl)benzamide] results in decreased expression of RAB40B mRNA (PMID 27188386)
- [NOG protein co-treated with p-Chloromercuribenzoic Acid co-treated with the compound co-treated with 4-(5-benzo(1,3)dioxol-5-yl-4-pyridin-2-yl-1H-imidazol-2-yl)benzamide] results in decreased expression of RABGAP1L mRNA (PMID 27188386)
- [NOG protein co-treated with p-Chloromercuribenzoic Acid co-treated with the compound co-treated with 4-(5-benzo(1,3)dioxol-5-yl-4-pyridin-2-yl-1H-imidazol-2-yl)benzamide] results in decreased expression of RAI2 mRNA (PMID 27188386)
- [NOG protein co-treated with p-Chloromercuribenzoic Acid co-treated with the compound co-treated with 4-(5-benzo(1,3)dioxol-5-yl-4-pyridin-2-yl-1H-imidazol-2-yl)benzamide] results in decreased expression of RBFOX3 mRNA (PMID 27188386)
- [NOG protein co-treated with p-Chloromercuribenzoic Acid co-treated with the compound co-treated with 4-(5-benzo(1,3)dioxol-5-yl-4-pyridin-2-yl-1H-imidazol-2-yl)benzamide] results in decreased expression of REPS2 mRNA (PMID 27188386)
- [NOG protein co-treated with p-Chloromercuribenzoic Acid co-treated with the compound co-treated with 4-(5-benzo(1,3)dioxol-5-yl-4-pyridin-2-yl-1H-imidazol-2-yl)benzamide] results in decreased expression of RET mRNA (PMID 27188386)
- [NOG protein co-treated with p-Chloromercuribenzoic Acid co-treated with the compound co-treated with 4-(5-benzo(1,3)dioxol-5-yl-4-pyridin-2-yl-1H-imidazol-2-yl)benzamide] results in decreased expression of RFLNB mRNA (PMID 27188386)
- [NOG protein co-treated with p-Chloromercuribenzoic Acid co-treated with the compound co-treated with 4-(5-benzo(1,3)dioxol-5-yl-4-pyridin-2-yl-1H-imidazol-2-yl)benzamide] results in decreased expression of RFX2 mRNA (PMID 27188386)
- [NOG protein co-treated with p-Chloromercuribenzoic Acid co-treated with the compound co-treated with 4-(5-benzo(1,3)dioxol-5-yl-4-pyridin-2-yl-1H-imidazol-2-yl)benzamide] results in decreased expression of RFX4 mRNA (PMID 27188386)
- [NOG protein co-treated with p-Chloromercuribenzoic Acid co-treated with the compound co-treated with 4-(5-benzo(1,3)dioxol-5-yl-4-pyridin-2-yl-1H-imidazol-2-yl)benzamide] results in decreased expression of RGMA mRNA (PMID 27188386)
- [NOG protein co-treated with p-Chloromercuribenzoic Acid co-treated with the compound co-treated with 4-(5-benzo(1,3)dioxol-5-yl-4-pyridin-2-yl-1H-imidazol-2-yl)benzamide] results in decreased expression of RGMB mRNA (PMID 27188386)
- [NOG protein co-treated with p-Chloromercuribenzoic Acid co-treated with the compound co-treated with 4-(5-benzo(1,3)dioxol-5-yl-4-pyridin-2-yl-1H-imidazol-2-yl)benzamide] results in decreased expression of RIGI mRNA (PMID 27188386)
- [NOG protein co-treated with p-Chloromercuribenzoic Acid co-treated with the compound co-treated with 4-(5-benzo(1,3)dioxol-5-yl-4-pyridin-2-yl-1H-imidazol-2-yl)benzamide] results in decreased expression of RIPPLY3 mRNA (PMID 27188386)
- [NOG protein co-treated with p-Chloromercuribenzoic Acid co-treated with the compound co-treated with 4-(5-benzo(1,3)dioxol-5-yl-4-pyridin-2-yl-1H-imidazol-2-yl)benzamide] results in decreased expression of RMST mRNA (PMID 27188386)
- [NOG protein co-treated with p-Chloromercuribenzoic Acid co-treated with the compound co-treated with 4-(5-benzo(1,3)dioxol-5-yl-4-pyridin-2-yl-1H-imidazol-2-yl)benzamide] results in decreased expression of RND2 mRNA (PMID 27188386)
- [NOG protein co-treated with p-Chloromercuribenzoic Acid co-treated with the compound co-treated with 4-(5-benzo(1,3)dioxol-5-yl-4-pyridin-2-yl-1H-imidazol-2-yl)benzamide] results in decreased expression of RNF125 mRNA (PMID 27188386)
- [NOG protein co-treated with p-Chloromercuribenzoic Acid co-treated with the compound co-treated with 4-(5-benzo(1,3)dioxol-5-yl-4-pyridin-2-yl-1H-imidazol-2-yl)benzamide] results in decreased expression of RNF32-DT mRNA (PMID 27188386)
- [NOG protein co-treated with p-Chloromercuribenzoic Acid co-treated with the compound co-treated with 4-(5-benzo(1,3)dioxol-5-yl-4-pyridin-2-yl-1H-imidazol-2-yl)benzamide] results in decreased expression of ROBO2 mRNA (PMID 27188386)
- [NOG protein co-treated with p-Chloromercuribenzoic Acid co-treated with the compound co-treated with 4-(5-benzo(1,3)dioxol-5-yl-4-pyridin-2-yl-1H-imidazol-2-yl)benzamide] results in decreased expression of RORB mRNA (PMID 27188386)
- [NOG protein co-treated with p-Chloromercuribenzoic Acid co-treated with the compound co-treated with 4-(5-benzo(1,3)dioxol-5-yl-4-pyridin-2-yl-1H-imidazol-2-yl)benzamide] results in decreased expression of RSBN1 mRNA (PMID 27188386)
- [NOG protein co-treated with p-Chloromercuribenzoic Acid co-treated with the compound co-treated with 4-(5-benzo(1,3)dioxol-5-yl-4-pyridin-2-yl-1H-imidazol-2-yl)benzamide] results in decreased expression of RSPO2 mRNA (PMID 27188386)
- [NOG protein co-treated with p-Chloromercuribenzoic Acid co-treated with the compound co-treated with 4-(5-benzo(1,3)dioxol-5-yl-4-pyridin-2-yl-1H-imidazol-2-yl)benzamide] results in decreased expression of RSPO3 mRNA (PMID 27188386)
- [NOG protein co-treated with p-Chloromercuribenzoic Acid co-treated with the compound co-treated with 4-(5-benzo(1,3)dioxol-5-yl-4-pyridin-2-yl-1H-imidazol-2-yl)benzamide] results in decreased expression of RUNDC3B mRNA (PMID 27188386)
- [NOG protein co-treated with p-Chloromercuribenzoic Acid co-treated with the compound co-treated with 4-(5-benzo(1,3)dioxol-5-yl-4-pyridin-2-yl-1H-imidazol-2-yl)benzamide] results in decreased expression of SALL3 mRNA (PMID 27188386)
- [NOG protein co-treated with p-Chloromercuribenzoic Acid co-treated with the compound co-treated with 4-(5-benzo(1,3)dioxol-5-yl-4-pyridin-2-yl-1H-imidazol-2-yl)benzamide] results in decreased expression of SAMD13 mRNA (PMID 27188386)
- [NOG protein co-treated with p-Chloromercuribenzoic Acid co-treated with the compound co-treated with 4-(5-benzo(1,3)dioxol-5-yl-4-pyridin-2-yl-1H-imidazol-2-yl)benzamide] results in decreased expression of SAMHD1 mRNA (PMID 27188386)
- [NOG protein co-treated with p-Chloromercuribenzoic Acid co-treated with the compound co-treated with 4-(5-benzo(1,3)dioxol-5-yl-4-pyridin-2-yl-1H-imidazol-2-yl)benzamide] results in decreased expression of SATB2 mRNA (PMID 27188386)
- [NOG protein co-treated with p-Chloromercuribenzoic Acid co-treated with the compound co-treated with 4-(5-benzo(1,3)dioxol-5-yl-4-pyridin-2-yl-1H-imidazol-2-yl)benzamide] results in decreased expression of SCN7A mRNA (PMID 27188386)
- [NOG protein co-treated with p-Chloromercuribenzoic Acid co-treated with the compound co-treated with 4-(5-benzo(1,3)dioxol-5-yl-4-pyridin-2-yl-1H-imidazol-2-yl)benzamide] results in decreased expression of SCUBE2 mRNA (PMID 27188386)
- [NOG protein co-treated with p-Chloromercuribenzoic Acid co-treated with the compound co-treated with 4-(5-benzo(1,3)dioxol-5-yl-4-pyridin-2-yl-1H-imidazol-2-yl)benzamide] results in decreased expression of SEC24B-AS1 mRNA (PMID 27188386)
- [NOG protein co-treated with p-Chloromercuribenzoic Acid co-treated with the compound co-treated with 4-(5-benzo(1,3)dioxol-5-yl-4-pyridin-2-yl-1H-imidazol-2-yl)benzamide] results in decreased expression of SELENOW mRNA (PMID 27188386)
- [NOG protein co-treated with p-Chloromercuribenzoic Acid co-treated with the compound co-treated with 4-(5-benzo(1,3)dioxol-5-yl-4-pyridin-2-yl-1H-imidazol-2-yl)benzamide] results in decreased expression of SEPTIN6 mRNA (PMID 27188386)
- [NOG protein co-treated with p-Chloromercuribenzoic Acid co-treated with the compound co-treated with 4-(5-benzo(1,3)dioxol-5-yl-4-pyridin-2-yl-1H-imidazol-2-yl)benzamide] results in decreased expression of SERPINB1 mRNA (PMID 27188386)
- [NOG protein co-treated with p-Chloromercuribenzoic Acid co-treated with the compound co-treated with 4-(5-benzo(1,3)dioxol-5-yl-4-pyridin-2-yl-1H-imidazol-2-yl)benzamide] results in decreased expression of SETD3 mRNA (PMID 27188386)
- [NOG protein co-treated with p-Chloromercuribenzoic Acid co-treated with the compound co-treated with 4-(5-benzo(1,3)dioxol-5-yl-4-pyridin-2-yl-1H-imidazol-2-yl)benzamide] results in decreased expression of SEZ6 mRNA (PMID 27188386)
- [NOG protein co-treated with p-Chloromercuribenzoic Acid co-treated with the compound co-treated with 4-(5-benzo(1,3)dioxol-5-yl-4-pyridin-2-yl-1H-imidazol-2-yl)benzamide] results in decreased expression of SFRP1 mRNA (PMID 27188386)
- [NOG protein co-treated with p-Chloromercuribenzoic Acid co-treated with the compound co-treated with 4-(5-benzo(1,3)dioxol-5-yl-4-pyridin-2-yl-1H-imidazol-2-yl)benzamide] results in decreased expression of SHISAL1 mRNA (PMID 27188386)
- [NOG protein co-treated with p-Chloromercuribenzoic Acid co-treated with the compound co-treated with 4-(5-benzo(1,3)dioxol-5-yl-4-pyridin-2-yl-1H-imidazol-2-yl)benzamide] results in decreased expression of SIX3 mRNA (PMID 27188386)
- [NOG protein co-treated with p-Chloromercuribenzoic Acid co-treated with the compound co-treated with 4-(5-benzo(1,3)dioxol-5-yl-4-pyridin-2-yl-1H-imidazol-2-yl)benzamide] results in decreased expression of SKIDA1 mRNA (PMID 27188386)
- [NOG protein co-treated with p-Chloromercuribenzoic Acid co-treated with the compound co-treated with 4-(5-benzo(1,3)dioxol-5-yl-4-pyridin-2-yl-1H-imidazol-2-yl)benzamide] results in decreased expression of SLC16A7 mRNA (PMID 27188386)
- [NOG protein co-treated with p-Chloromercuribenzoic Acid co-treated with the compound co-treated with 4-(5-benzo(1,3)dioxol-5-yl-4-pyridin-2-yl-1H-imidazol-2-yl)benzamide] results in decreased expression of SLC1A2 mRNA (PMID 27188386)
- [NOG protein co-treated with p-Chloromercuribenzoic Acid co-treated with the compound co-treated with 4-(5-benzo(1,3)dioxol-5-yl-4-pyridin-2-yl-1H-imidazol-2-yl)benzamide] results in decreased expression of SLC25A23 mRNA (PMID 27188386)
- [NOG protein co-treated with p-Chloromercuribenzoic Acid co-treated with the compound co-treated with 4-(5-benzo(1,3)dioxol-5-yl-4-pyridin-2-yl-1H-imidazol-2-yl)benzamide] results in decreased expression of SLC25A43 mRNA (PMID 27188386)
- [NOG protein co-treated with p-Chloromercuribenzoic Acid co-treated with the compound co-treated with 4-(5-benzo(1,3)dioxol-5-yl-4-pyridin-2-yl-1H-imidazol-2-yl)benzamide] results in decreased expression of SLC2A1 mRNA (PMID 27188386)
- [NOG protein co-treated with p-Chloromercuribenzoic Acid co-treated with the compound co-treated with 4-(5-benzo(1,3)dioxol-5-yl-4-pyridin-2-yl-1H-imidazol-2-yl)benzamide] results in decreased expression of SLC39A10 mRNA (PMID 27188386)
- [NOG protein co-treated with p-Chloromercuribenzoic Acid co-treated with the compound co-treated with 4-(5-benzo(1,3)dioxol-5-yl-4-pyridin-2-yl-1H-imidazol-2-yl)benzamide] results in decreased expression of SLC3A1 mRNA (PMID 27188386)
- [NOG protein co-treated with p-Chloromercuribenzoic Acid co-treated with the compound co-treated with 4-(5-benzo(1,3)dioxol-5-yl-4-pyridin-2-yl-1H-imidazol-2-yl)benzamide] results in decreased expression of SLC4A8 mRNA (PMID 27188386)
- [NOG protein co-treated with p-Chloromercuribenzoic Acid co-treated with the compound co-treated with 4-(5-benzo(1,3)dioxol-5-yl-4-pyridin-2-yl-1H-imidazol-2-yl)benzamide] results in decreased expression of SLC6A8 mRNA (PMID 27188386)
- [NOG protein co-treated with p-Chloromercuribenzoic Acid co-treated with the compound co-treated with 4-(5-benzo(1,3)dioxol-5-yl-4-pyridin-2-yl-1H-imidazol-2-yl)benzamide] results in decreased expression of SLITRK1 mRNA (PMID 27188386)
- [NOG protein co-treated with p-Chloromercuribenzoic Acid co-treated with the compound co-treated with 4-(5-benzo(1,3)dioxol-5-yl-4-pyridin-2-yl-1H-imidazol-2-yl)benzamide] results in decreased expression of SMARCE1 mRNA (PMID 27188386)
- [NOG protein co-treated with p-Chloromercuribenzoic Acid co-treated with the compound co-treated with 4-(5-benzo(1,3)dioxol-5-yl-4-pyridin-2-yl-1H-imidazol-2-yl)benzamide] results in decreased expression of SMIM14 mRNA (PMID 27188386)
- [NOG protein co-treated with p-Chloromercuribenzoic Acid co-treated with the compound co-treated with 4-(5-benzo(1,3)dioxol-5-yl-4-pyridin-2-yl-1H-imidazol-2-yl)benzamide] results in decreased expression of SMKR1 mRNA (PMID 27188386)
- [NOG protein co-treated with p-Chloromercuribenzoic Acid co-treated with the compound co-treated with 4-(5-benzo(1,3)dioxol-5-yl-4-pyridin-2-yl-1H-imidazol-2-yl)benzamide] results in decreased expression of SMOC1 mRNA (PMID 27188386)
- [NOG protein co-treated with p-Chloromercuribenzoic Acid co-treated with the compound co-treated with 4-(5-benzo(1,3)dioxol-5-yl-4-pyridin-2-yl-1H-imidazol-2-yl)benzamide] results in decreased expression of SNAP23 mRNA (PMID 27188386)
- [NOG protein co-treated with p-Chloromercuribenzoic Acid co-treated with the compound co-treated with 4-(5-benzo(1,3)dioxol-5-yl-4-pyridin-2-yl-1H-imidazol-2-yl)benzamide] results in decreased expression of SNCAIP mRNA (PMID 27188386)
- [NOG protein co-treated with p-Chloromercuribenzoic Acid co-treated with the compound co-treated with 4-(5-benzo(1,3)dioxol-5-yl-4-pyridin-2-yl-1H-imidazol-2-yl)benzamide] results in decreased expression of SOBP mRNA (PMID 27188386)
- [NOG protein co-treated with p-Chloromercuribenzoic Acid co-treated with the compound co-treated with 4-(5-benzo(1,3)dioxol-5-yl-4-pyridin-2-yl-1H-imidazol-2-yl)benzamide] results in decreased expression of SOX1 mRNA (PMID 27188386)
- [NOG protein co-treated with p-Chloromercuribenzoic Acid co-treated with the compound co-treated with 4-(5-benzo(1,3)dioxol-5-yl-4-pyridin-2-yl-1H-imidazol-2-yl)benzamide] results in decreased expression of SOX2 mRNA (PMID 27188386)
- [NOG protein co-treated with p-Chloromercuribenzoic Acid co-treated with the compound co-treated with 4-(5-benzo(1,3)dioxol-5-yl-4-pyridin-2-yl-1H-imidazol-2-yl)benzamide] results in decreased expression of SOX2-OT mRNA (PMID 27188386)
- [NOG protein co-treated with p-Chloromercuribenzoic Acid co-treated with the compound co-treated with 4-(5-benzo(1,3)dioxol-5-yl-4-pyridin-2-yl-1H-imidazol-2-yl)benzamide] results in decreased expression of SOX5 mRNA (PMID 27188386)
- [NOG protein co-treated with p-Chloromercuribenzoic Acid co-treated with the compound co-treated with 4-(5-benzo(1,3)dioxol-5-yl-4-pyridin-2-yl-1H-imidazol-2-yl)benzamide] results in decreased expression of SOX6 mRNA (PMID 27188386)
- [NOG protein co-treated with p-Chloromercuribenzoic Acid co-treated with the compound co-treated with 4-(5-benzo(1,3)dioxol-5-yl-4-pyridin-2-yl-1H-imidazol-2-yl)benzamide] results in decreased expression of SP5 mRNA (PMID 27188386)
- [NOG protein co-treated with p-Chloromercuribenzoic Acid co-treated with the compound co-treated with 4-(5-benzo(1,3)dioxol-5-yl-4-pyridin-2-yl-1H-imidazol-2-yl)benzamide] results in decreased expression of SPIN3 mRNA (PMID 27188386)
- [NOG protein co-treated with p-Chloromercuribenzoic Acid co-treated with the compound co-treated with 4-(5-benzo(1,3)dioxol-5-yl-4-pyridin-2-yl-1H-imidazol-2-yl)benzamide] results in decreased expression of SPIRE1 mRNA (PMID 27188386)
- [NOG protein co-treated with p-Chloromercuribenzoic Acid co-treated with the compound co-treated with 4-(5-benzo(1,3)dioxol-5-yl-4-pyridin-2-yl-1H-imidazol-2-yl)benzamide] results in decreased expression of SPON1 mRNA (PMID 27188386)
- [NOG protein co-treated with p-Chloromercuribenzoic Acid co-treated with the compound co-treated with 4-(5-benzo(1,3)dioxol-5-yl-4-pyridin-2-yl-1H-imidazol-2-yl)benzamide] results in decreased expression of SQLE mRNA (PMID 27188386)
- [NOG protein co-treated with p-Chloromercuribenzoic Acid co-treated with the compound co-treated with 4-(5-benzo(1,3)dioxol-5-yl-4-pyridin-2-yl-1H-imidazol-2-yl)benzamide] results in decreased expression of SREBF2 mRNA (PMID 27188386)
- [NOG protein co-treated with p-Chloromercuribenzoic Acid co-treated with the compound co-treated with 4-(5-benzo(1,3)dioxol-5-yl-4-pyridin-2-yl-1H-imidazol-2-yl)benzamide] results in decreased expression of SSX2IP mRNA (PMID 27188386)
- [NOG protein co-treated with p-Chloromercuribenzoic Acid co-treated with the compound co-treated with 4-(5-benzo(1,3)dioxol-5-yl-4-pyridin-2-yl-1H-imidazol-2-yl)benzamide] results in decreased expression of STAMBP mRNA (PMID 27188386)
- [NOG protein co-treated with p-Chloromercuribenzoic Acid co-treated with the compound co-treated with 4-(5-benzo(1,3)dioxol-5-yl-4-pyridin-2-yl-1H-imidazol-2-yl)benzamide] results in decreased expression of STK32A mRNA (PMID 27188386)
- [NOG protein co-treated with p-Chloromercuribenzoic Acid co-treated with the compound co-treated with 4-(5-benzo(1,3)dioxol-5-yl-4-pyridin-2-yl-1H-imidazol-2-yl)benzamide] results in decreased expression of STOX1 mRNA (PMID 27188386)
- [NOG protein co-treated with p-Chloromercuribenzoic Acid co-treated with the compound co-treated with 4-(5-benzo(1,3)dioxol-5-yl-4-pyridin-2-yl-1H-imidazol-2-yl)benzamide] results in decreased expression of SULF1 mRNA (PMID 27188386)
- [NOG protein co-treated with p-Chloromercuribenzoic Acid co-treated with the compound co-treated with 4-(5-benzo(1,3)dioxol-5-yl-4-pyridin-2-yl-1H-imidazol-2-yl)benzamide] results in decreased expression of SUV39H2 mRNA (PMID 27188386)
- [NOG protein co-treated with p-Chloromercuribenzoic Acid co-treated with the compound co-treated with 4-(5-benzo(1,3)dioxol-5-yl-4-pyridin-2-yl-1H-imidazol-2-yl)benzamide] results in decreased expression of SYNCRIP mRNA (PMID 27188386)
- [NOG protein co-treated with p-Chloromercuribenzoic Acid co-treated with the compound co-treated with 4-(5-benzo(1,3)dioxol-5-yl-4-pyridin-2-yl-1H-imidazol-2-yl)benzamide] results in decreased expression of SYT9 mRNA (PMID 27188386)
- [NOG protein co-treated with p-Chloromercuribenzoic Acid co-treated with the compound co-treated with 4-(5-benzo(1,3)dioxol-5-yl-4-pyridin-2-yl-1H-imidazol-2-yl)benzamide] results in decreased expression of TAF9B mRNA (PMID 27188386)
- [NOG protein co-treated with p-Chloromercuribenzoic Acid co-treated with the compound co-treated with 4-(5-benzo(1,3)dioxol-5-yl-4-pyridin-2-yl-1H-imidazol-2-yl)benzamide] results in decreased expression of TCEAL2 mRNA (PMID 27188386)
- [NOG protein co-treated with p-Chloromercuribenzoic Acid co-treated with the compound co-treated with 4-(5-benzo(1,3)dioxol-5-yl-4-pyridin-2-yl-1H-imidazol-2-yl)benzamide] results in decreased expression of TCF25 mRNA (PMID 27188386)
- [NOG protein co-treated with p-Chloromercuribenzoic Acid co-treated with the compound co-treated with 4-(5-benzo(1,3)dioxol-5-yl-4-pyridin-2-yl-1H-imidazol-2-yl)benzamide] results in decreased expression of TEKT2 mRNA (PMID 27188386)
- [NOG protein co-treated with p-Chloromercuribenzoic Acid co-treated with the compound co-treated with 4-(5-benzo(1,3)dioxol-5-yl-4-pyridin-2-yl-1H-imidazol-2-yl)benzamide] results in decreased expression of TFDP2 mRNA (PMID 27188386)
- [NOG protein co-treated with p-Chloromercuribenzoic Acid co-treated with the compound co-treated with 4-(5-benzo(1,3)dioxol-5-yl-4-pyridin-2-yl-1H-imidazol-2-yl)benzamide] results in decreased expression of TINCR mRNA (PMID 27188386)
- [NOG protein co-treated with p-Chloromercuribenzoic Acid co-treated with the compound co-treated with 4-(5-benzo(1,3)dioxol-5-yl-4-pyridin-2-yl-1H-imidazol-2-yl)benzamide] results in decreased expression of TKFC mRNA (PMID 27188386)
- [NOG protein co-treated with p-Chloromercuribenzoic Acid co-treated with the compound co-treated with 4-(5-benzo(1,3)dioxol-5-yl-4-pyridin-2-yl-1H-imidazol-2-yl)benzamide] results in decreased expression of TMEM107 mRNA (PMID 27188386)
- [NOG protein co-treated with p-Chloromercuribenzoic Acid co-treated with the compound co-treated with 4-(5-benzo(1,3)dioxol-5-yl-4-pyridin-2-yl-1H-imidazol-2-yl)benzamide] results in decreased expression of TMEM108 mRNA (PMID 27188386)
- [NOG protein co-treated with p-Chloromercuribenzoic Acid co-treated with the compound co-treated with 4-(5-benzo(1,3)dioxol-5-yl-4-pyridin-2-yl-1H-imidazol-2-yl)benzamide] results in decreased expression of TMEM132D mRNA (PMID 27188386)
- [NOG protein co-treated with p-Chloromercuribenzoic Acid co-treated with the compound co-treated with 4-(5-benzo(1,3)dioxol-5-yl-4-pyridin-2-yl-1H-imidazol-2-yl)benzamide] results in decreased expression of TMEM163 mRNA (PMID 27188386)
- [NOG protein co-treated with p-Chloromercuribenzoic Acid co-treated with the compound co-treated with 4-(5-benzo(1,3)dioxol-5-yl-4-pyridin-2-yl-1H-imidazol-2-yl)benzamide] results in decreased expression of TMEM178A mRNA (PMID 27188386)

Compound: dorsomorphin (MeSH C516138)
